Signaling cascade of Dectin-1
Immunoregulatory Property of C-Type Lectin-Like Receptors in Fibrosing Interstitial Lung Diseases. Wiwin Is Effendi, et al. Int J Mol Sci. 2020 May;21(10):3665. PMC7279300, Figure 2

Signaling cascade of Dectin-1. The binding of β-glucan on the CRD induces phosphorylation of YxxL (hemITAM), which in turn initiates the recruitment of Syk to the two phosphorylated receptors and other cascades. (1) The canonical Syk-dependent pathway. Active Syk phosphorylates PLCγ2, enabling the subsequent activation of the CBM complex via PKCδ. The CBM complex removes its inhibitor, IκB, through activation of the IKK complex and stimulates all NF-κB subunits. (2) The noncanonical Syk-dependent pathway. Dectin-1 utilizes NIK-dependent but CARD9-independent activation of the NF-κB subunit RelB: p52, leading to the activation of NF-κB RelB and p52. The Raf-1-mediated/Sky-independent pathway can abrogate this pathway. (3) The Syk-independent pathway mediated through DED involves Raf-1 and the activation of NF-κB p65. (4) Activation of NLRP3, NFAT/calcineurin, and ERK/JUN via Dectin-1-ky depends on PLCγ2; Caspase 1 induces pro-IL-1β to IL-1β. The activation of NF-κB, NLRP3, NFAT, ERK/JUN, and MAPK results in the modification of gene transcription, including that of cytokines and chemokines.

Possible Homo sapiens genes, matched automatically to the figure's text: SYK, CARD9, MALT1, BCL10, PLCG2, RELB, NLRP3
